MNXR206346: reaction in the MetaNetX namespace

Reaction: PMF (MNXM01) [side 1] + Phenylalanyl-Glutaminyl-Phenylalanine (MNXM1560723) [side 1] = PMF (MNXM01) [side 2] + Phenylalanyl-Glutaminyl-Phenylalanine (MNXM1560723) [side 2]
Mass and charge balanced. Transport between compartments.
Compounds:
- PMF (MNXM01; mnx:PMF), H, charge 1, SMILES [H+]
- Phenylalanyl-Glutaminyl-Phenylalanine (MNXM1560723; vmhM:pheglnphe), C23H28N4O5, charge 0, SMILES [H]/N=C(/O)CCC(N=C(O)C(N)CC1=CC=CC=C1)C(O)=NC(CC1=CC=CC=C1)C(=O)O

The same reaction in each source database:
- VMH PHEGLNPHEt: h [extracellular] + Phenylalanyl-Glutaminyl-Phenylalanine [extracellular] => h [cytosol] + Phenylalanyl-Glutaminyl-Phenylalanine [cytosol]
